# Aminopyrimidine aminohydrolase (gene TENA, UniProt A8KRL3, HMDBP12355)

Organism: Helicobacter pylori
EC: 3.5.99.2
Specific function: Catalyzes an amino-pyrimidine hydrolysis reaction at the C5' of the pyrimidine moiety of thiamine compounds to give a hydroxymethylpyrimidine (HMP). Displays low activity on 4-amino-5-aminomethyl-2-methylpyrimidine as substrate, indicating that the enzyme may act on a different HMP precursor that may derive from the human stomach food assumption or processing. Is probably involved in thiamine biosynthesis. Does not display thiaminase II activity, as it is unable to hydrolyze thiamine.
Domains: TENA_THI-4 (PF03070)

## Associated metabolites
4-Amino-5-hydroxymethyl-2-methylpyrimidine

## Pathways
thiamine diphosphate biosynthesis

## Gene Ontology
Biological process: thiamine diphosphate biosynthetic process; thiamine biosynthetic process
Molecular function: thiaminase activity

## References
PMID 19780837